cryptic beta-D-galactosidase, beta subunit (ebgC, b3077, UniProt P0AC73)

Organism: Escherichia coli K-12 MG1655

Metabolites:
alpha-D-Glucose; alpha-Lactose; D-Galactose; Water